Regulator: PCBD1 (pterin-4 alpha-carbinolamine dehydratase 1)
Species: Homo sapiens
Database: CollecTRI2
Regulator class: transcription cofactor
Content: signed links from curated resources and from text mining of abstracts (ExTRI2); counts in brackets are statements of an increase or a decrease

Activated targets (4):
- ALB (albumin): ExTRI2; PMID 15740590
- FGB (fibrinogen beta chain): ExTRI2; PMID 11980910
- HNF1A (HNF1 homeobox A): ExTRI2 (4 up, 0 down); PMID 8504250, 15182178, 7743933, 21047120, 12011081
- TYR (tyrosinase): ExTRI2 (2 up, 0 down); PMID 12565907

Repressed targets (3):
- FXYD2 (FXYD domain containing ion transport regulator 2): ExTRI2, TRRUST, SIGNOR (5 up, 1 down); PMID 24204001, 30175537
- PAH (phenylalanine hydroxylase): ExTRI2 (2 up, 1 down); PMID 9465044, 12683953, 16935936
- VEGFA (vascular endothelial growth factor A): ExTRI2; PMID 22888238

Targets with no sign in the literature, given a positive sign by the database's default rules (2):
- ACHE (acetylcholinesterase (Yt blood group)): ExTRI2; PMID 6138014
- SERPINA1 (serpin family A member 1): ExTRI2; PMID 8995521
